Wdr33 (MGI:MGI:1921570)
Organism: Mus musculus
Type: Gene Ontology causal activity model

Other statements:
- Wdr33 (located in nucleus) [direct assay: PMID 11162572]